Pathway: LPS lipid A biosynthesis
Organism: Methylacidiphilum infernorum (isolate V4) (Methylokorus infernorum (strain V4))

Class: Bacterial outer membrane biogenesis

Member: UDP-3-O-acylglucosamine N-acyltransferase, gene lpxD (Minf_0748), UniProt B3E0P9, EC 2.3.1.191
  a UDP-3-O-[(3R)-3-hydroxyacyl]-alpha-D-glucosamine + a (3R)-hydroxyacyl-[ACP] = a UDP-2-N,3-O-bis[(3R)-3-hydroxyacyl]-alpha-D-glucosamine + holo-[ACP] + H(+) [RHEA:53836]
  Function: Catalyzes the N-acylation of UDP-3-O-acylglucosamine using 3-hydroxyacyl-ACP as the acyl donor. Is involved in the biosynthesis of lipid A, a phosphorylated glycolipid that anchors the lipopolysaccharide to the outer membrane of the cell.
  Evidence for the pathway: by sequence model
